Organism: Escherichia coli K-12
EC: 1.1.5.4

## Reactions catalysed
L-Malic acid + Quinone => Oxalacetic acid + Hydroquinone

## Function
Involved in malate dehydrogenase (quinone) activity. (S)-malate + a quinone = oxaloacetate + reduced quinone.

Enzyme or complex: malate:quinone oxidoreductase (Malate:quinone oxidoreductase, mqo, UniProt P33940)